gluconate 2-dehydrogenase alpha chain
KEGG ortholog K06151
EC: 1.1.99.3

## Reactions catalysed
D-Gluconic acid + FAD <=> 2-Keto-D-gluconic acid + FADH2 (R01741)

## Pathways
Pentose phosphate pathway (map00030)
Metabolic pathways (map01100)
Microbial metabolism in diverse environments (map01120)

## Functional classification
Enzymes > 1. Oxidoreductases > 1.1  Acting on the CH-OH group of donors > 1.1.99  With unknown physiological acceptors > 1.1.99.3  gluconate 2-dehydrogenase (acceptor)

## Genes in model organisms
Pseudomonas aeruginosa PAO1: PA2265

## Cross-references
COG: COG2303
